Pathway: gluconeogenesis
Organism: Saccharomyces cerevisiae (Baker's yeast)

Class: Carbohydrate biosynthesis

Member: L-serine dehydratase, gene SDL1, UniProt P0CF23, EC 4.3.1.17
  L-serine = pyruvate + NH4(+) [RHEA:19169]
  Cofactors: pyridoxal 5'-phosphate
  Location: Cytoplasm
